HECW1 (HECT, C2 and WW domain containing E3 ubiquitin protein ligase 1)
Signalling relations curated in SPIKE. Organism: Homo sapiens.

Interacts with: USP7 (IP) [PMID 16713569]; SSR4 (IP) [PMID 16713569]; GFI1B (IP) [PMID 16713569]; DVL1 (IP) [PMID 14684739, 16713569]